varespladib methyl
Homo sapiens, Comparative Toxicogenomics Database, MeSH C545088

Interactions in context:
- varespladib methyl inhibits the reaction [IL1B protein results in increased expression of MMP1 mRNA] (PMID 19765281)
- varespladib methyl inhibits the reaction [IL1B protein results in increased expression of MMP2 mRNA] (PMID 19765281)
- varespladib methyl inhibits the reaction [IL1B protein results in increased expression of MMP3 mRNA] (PMID 19765281)
- varespladib methyl inhibits the reaction [IL1B protein results in increased expression of MMP9 mRNA] (PMID 19765281)
- varespladib methyl inhibits the reaction [IL1B protein results in increased secretion of MMP1 protein] (PMID 19765281)
- varespladib methyl inhibits the reaction [IL1B protein results in increased secretion of MMP2 protein] (PMID 19765281)
- varespladib methyl inhibits the reaction [IL1B protein results in increased secretion of MMP3 protein] (PMID 19765281)
- varespladib methyl inhibits the reaction [IL1B protein results in increased secretion of MMP9 protein] (PMID 19765281)
- varespladib methyl inhibits the reaction [IL1B protein results in increased secretion of PLA2G2A protein] (PMID 19765281)
